EGFR1 signaling pathway
Mus musculus pathway, WikiPathways WP572
Classified as: epidermal growth factor/neuregulin signaling pathway

The androgen receptor is a member of the nuclear receptor family of ligand activated transcription factors. These receptors bind to steroid hormones, thyroid hormone, retinoids and vitamin D among others, dimerize and bind to DNA. Its ligands include testosterone, dehydroepiandrosterone and androstenedione. Stimulation of the receptor activates the SMAD signaling module.

Source: http://www.netpath.org/pathways?path_id=NetPath_4

NetPath 4; cellmap:4 - EGFR1 Signaling Pathway.This cancer signaling pathway is available at Cancer Cell Map (http://cancer.cellmap.org) and NetPath (http://www.netpath.org) and is part of a collaborative project between the Computational Biology Center at Memorial Sloan-Kettering Cancer Center (http://cbio.mskcc.org), PandeyLab at Johns Hopkins University (http://pandeylab.igm.jhmi.edu) and Institute of Bioinformatics (http://www.ibioinformatics.org).  If you use this pathway, you must cite the Cancer Cell Map and NetPath websites until the pathway is published.

http://cancer.cellmap.org; http://www.netpath.org

How the pathway is wired (the order is not curated; it follows the arrows of the diagram):
1. MA -- Egfr
2. Plcg1 -- Egfr
3. Cav2 leads to Nck1
4. Cav2 leads to Rasa1
5. Dok2 leads to Rasa1
6. Hdh (Htt) leads to Hip1
7. Hras1 leads to Raf1
8. Raf1 leads to Raf1 (dashed line)
9. Sh3kbp1 leads to Sh3gl2
10. Sh3kbp1 -- Itch
11. Sh3kbp1 leads to Ddef1 (Asap1)
12. Crk leads to Sos1
13. Cblb leads to Egfr
14. Cblb leads to Plcg1
15. Epn1 leads to Eps15l1
16. Ptpn6 leads to Ctnnd1
17. Ptpn6 leads to Ptpn6
18. Tnk2 leads to Cdc42
19. Tnk2 leads to Mcf2
20. Grb2 leads to MAP3K1
21. MAP3K1 leads to Map2k1
22. Map2k1 leads to Map2k1
23. Map2k1 leads to Mapk14
24. Ptpn11 leads to Pxn
25. Gab1 leads to Gab1 (dashed line)
26. Gab1 leads to Ptpn11
27. Stat3 leads to Ptk2b
28. Stat1 leads to Stat3
29. Pik3c2b leads to Ptpn11
30. Pik3c2b leads to PIK3R1
31. Stat3 leads to Ndufa13
32. Stat3 leads to Stat3 (dashed line)
33. Stat1 leads to Stat1 (dashed line)
34. Stat1 leads to Stat1
35. Ripk1 leads to Map3k14
36. Map3k3 leads to Map3k3
37. Stat5a leads to Stat5a (dashed line)
38. Pld2 leads to Stxbp1
39. Map3k2 leads to Map3k2 (dashed line)
40. Pld1 leads to Stxbp1
41. Mapk7 leads to Gja1
42. Mapk7 leads to Ywhab
43. Mapk7 leads to Ptprr
44. Ptprr leads to Mapk7
45. CY leads to Stat3
46. CY leads to NU
47. D leads to Dusp1
48. Dusp1 leads to Dusp1 (dashed line)
49. Map2k7 leads to Mapk8
50. Mapk1 leads to Casp9
51. Mapk3 -- Gab1
52. Mapk3 leads to Mapk14
53. Akt1 -- Stat1
54. Akt1 leads to Foxo1
55. MA leads to Mapk1
56. Smad2 leads to Smad2 (dashed line)
57. Smad3 leads to Smad3 (dashed line)
58. Rps6ka3 leads to Rps6ka3 (dashed line)
59. 2900057D21Rik (Appl1) -- 2900057D21Rik (Appl1)
60. 2900057D21Rik (Appl1) leads to Rbbp7
61. 2900057D21Rik (Appl1) leads to Mta2
62. 2900057D21Rik (Appl1) leads to 2900057D21Rik (Appl1) (dashed line)
63. Dip3b (Appl2) leads to Mta2
64. MA leads to Elk1
65. Jund1 leads to Fos
66. Jun -- Jund1
67. Jun leads to Sp1
68. Tieg3 (Klf11) leads to Sin3a
69. Tgif (Tgif1) leads to Hdac1
70. PM leads to EN
71. PM leads to CY
72. CY leads to PM
73. Usp6nl leads to Rab5a
74. Ralbp1 leads to Reps1
75. Ralbp1 leads to Reps2
76. Ralbp1 leads to Ralb
77. Arf4 leads to Arf4 (dashed line)
78. Spry2 leads to Plscr1
79. Plcg2 leads to Plcg2 (dashed line)
80. Prkca leads to Prkca (dashed line)
81. Prkca leads to Pld2
82. Prkca leads to Pld1
83. Prkcb1 leads to Pebp1
84. PRKCG leads to Pebp1
85. Stat2 leads to Stat2 (dashed line)
86. Map3k4 leads to Rac1
87. Map3k4 leads to Cdc42
88. PM leads to NU
89. Elf3 leads to Elf3 (dashed line)
90. Eef1a1 leads to Eef1a1 (dashed line)
91. Eef1a1 leads to Zfp259 (Zpr1)
92. Zfp259 (Zpr1) leads to Zfp259 (Zpr1) (dashed line)
93. NU leads to CY
94. Hat1 leads to LOC382523 (H3f4)
95. Map2k2 leads to Map2k2

Also drawn, without a connecting line: Pik3r3; Pik3ca; Pik3cb; Pik3cd; Pik3cg

Members (177): Egf, Raf1, Hras, Nras, Kras, Shoc2, Pik3r1, Map3k2, Grb14, Grb2, Grb10, Map3k3, Sos1, Grb7, Pik3r2, Shc1, Pik3r3, Pik3ca, Pik3cb, Pik3cd, Pik3cg, Gab1, Gab2, Jak1, Stat1, Jak2, Stat3, Stat5a, Stat2, Stat5b, Map2k1, Prkca, Map3k1, Prkcz, Prkd1, Prkci, Prkcb, Prkcg, Map2k2, Map2k3, Map2k5, Map3k4, Vav1, Vav3, Vav2, Mapk7, Mapk1, Mapk3, Elk4, Elk1, Mapk8, Map2k7, Ptprr, Gja1, Ywhab, Wnk1, Egfr, Krt7, Krt8, Krt17, Krt18, H3f4, Snrpd2, Eppk1, Plec, Ptpn12, Src, Cbl, Crk, Crkl, Ndufa13, Rac1, Ptk2b, Cav1, Cav2, Nck1, Nck2, Plcg1, Git1, Rgs16, Socs1, Socs3, Inppl1, Rab5a, Usp6nl, Arf4, Zpr1, Ripk1, Map3k14, Ralgds, Rasa1, Ptk6, Prkar1a, Ptpn6, Ptpn11, Plscr1, Errfi1, Dok2, Pitpna, Cblc, Cblb, Pld2, Pld1, Eps15, Eps8, Htt, Pik3c2b, Sh3bgrl, Csk, Reps2, Ralbp1, Ralb, Reps1, Tnk2, Abi1, Sos2, Dnm1, Sh3gl3, Cdc42, Spry2, Jund, Fos, Cebpa, Myc, Cebpb, Pebp1, Klf11, Sin3a, Tgif1, Hdac1, Sh3kbp1, Sh3gl2, Jun, Sp1, Akt1, Ptpn5, Snca, Rps6ka1, Rps6ka3, Rps6ka2, Ap2a1, Wasl, Ceacam1, Eef1a1, Appl1, Appl2, Mta2, Eps15l1, Epn1, Hip1, Rfxank, Mapk14, Tnip1, Rbbp7, Asap1, Stxbp1, Ctnnd1, Pkn2, Pak1, Sh2d3c, Bcar1, Casp9, Rps6ka5, Smad2, Smad3, Atf1, Creb1, Foxo1, Pxn, Elf3, Hat1, Camk2a, Itch, Araf, Mcf2, Plcg2, Dusp1

Diagram labels: Accession Number : NetPath 4; cellmap:4; Receptor; Ligand; Molecule in the pathway; Proteins in a complex interaction; Enzyme complex; (Protein-protein interaction); Reaction through unknown mechanisms/molecules; Autophosphorylation; Autodephosphorylation; Acetylation; Deacetylation; Glycosylation; Methylation; Demethylation; Palmitoylation; Phosphorylation; Dephosphorylation; Proteolytic cleavage; Sumoylation; Desumoylation; Ubiquitination; Deubiquitination; Activation; Inhibition; Recruitment; Control; Translocation; Cytoplasm; Extracellular; Endosome; Endoplasmic reticulum; Golgi apparatus; Mitochondrion; Nucleus; Plasma membrane
References:
- Hornberg JJ et al. (2005) Control of MAPK signalling: from complexity to what really matters. Oncogene. PMID 16007170